Ortholog: cystathionine beta-synthase (O-acetyl-L-serine)
KEGG ortholog K17216
Symbol: mccA
EC: 2.5.1.134

Reactions catalysed
O-Acetyl-L-serine + L-Homocysteine <=> L-Cystathionine + Acetate (R10305)

Pathways
Cysteine and methionine metabolism (map00270)
Metabolic pathways (map01100)
Biosynthesis of amino acids (map01230)

Modules
Cysteine biosynthesis, methionine => cysteine (M00609)

Functional classification
Enzymes > 2. Transferases > 2.5  Transferring alkyl or aryl groups, other than methyl groups > 2.5.1  Transferring alkyl or aryl groups, other than methyl groups (only sub-subclass identified to date) > 2.5.1.134  cystathionine beta-synthase (O-acetyl-L-serine)

Genes in model organisms
Bacillus subtilis subsp. subtilis 168: mccA

Cross-references
COG: COG0031

References
Hullo MF et al. Conversion of methionine to cysteine in Bacillus subtilis and its regulation. J Bacteriol 189:187-97 (2007) doi:10.1128/JB.01273-06
